Riboflavin is biosynthesized by plants or microorganisms, and the flavins FAD or FMN can be used by various flavin-dependent enzymes
Open the Rings
to Close the Cycle: The Complete Degradation
of Riboflavin Returns Simple Building Blocks Back to Nature. Max Bernstein Sosa, et al. ACS Cent Sci. 2025 Nov 21;11(12). PMC12752717, F1

Riboflavin is biosynthesized by plants or microorganisms, and the flavins FAD or FMN can be used by various flavin-dependent enzymes. Degradation into lumichrome provides a substrate for the Lum pathway, described by Begley and co-workers, which converts lumichrome into simple organic acids, carbon dioxide, and ammonia. These simple metabolites can be reused by various organisms for growth and energy production
